YBL113C Scer
GO-CAM causal activity model. Organism: Saccharomyces cerevisiae S288C.

Activities:
1. activity of YBL113C [GO_REF:0000015]
   occurs in: cellular_component [GO_REF:0000015]
   part of: biological_process [GO_REF:0000015]

Gene products: YBL113C